Pathway: gluconeogenesis
Organism: Francisella tularensis subsp. tularensis (strain WY96-3418)

Class: Carbohydrate biosynthesis

Member: Glucose-6-phosphate isomerase, gene pgi (FTW_1481), UniProt A4IZ54, EC 5.3.1.9
  alpha-D-glucose 6-phosphate = beta-D-fructose 6-phosphate [RHEA:11816]
  Location: Cytoplasm
  Function: Catalyzes the reversible isomerization of glucose-6-phosphate to fructose-6-phosphate.
  Evidence for the pathway: by sequence model
